Relations of Homo sapiens MIR548K in Comparative Toxicogenomics Database, through Pathway Commons

MIR548K is affected by sodium arsenite [PMID 34032870].